Reaction: 2-Oxoglutarate + N2-Acetyl-L-ornithine <-> L-Glutamate + N-Acetyl-L-glutamate 5-semialdehyde (SABIO-RK)

Saccharomyces cerevisiae: acetylornithine transaminase (EC 2.6.1.11), ARG8 (P18544). Source: Escherichia coli and Saccharomyces cerevisiae acetylornithine aminotransferase: evolutionary relationship with ornithine aminotransferase (PMID 2199330).
  2-Oxoglutarate + N2-Acetyl-L-ornithine => N-Acetyl-L-glutamate 5-semialdehyde + L-Glutamate; cofactor Pyridoxal phosphate
Salmonella typhimurium: acetylornithine transaminase (EC 2.6.1.11), argD (P40732). Source: Structure of biosynthetic N-acetylornithine aminotransferase from Salmonella typhimurium: studies on substrate specificity and inhibitor binding (PMID 17680699).
  2-Oxoglutarate + N2-Acetyl-L-ornithine => N-Acetyl-L-glutamate 5-semialdehyde + L-Glutamate; rate law Michaelis-Menten; pH 9.5, 25 °C; kcat 1.55 ± 0.4 s^-1, concentration(N2-Acetyl-L-ornithine) 3e-06 to 0.003 M, concentration(2-Oxoglutarate) 0.0005 M, kcat/Km(N2-Acetyl-L-ornithine) 4.189e+04 M^-1 s^-1, Km(N2-Acetyl-L-ornithine) 3.7e-05 ± 8e-06 M